Eukaryotic translation initiation factor 5 (gene EIF5, UniProt P55010, HMDBP08454, locus 14q32.32); also called eIF-5

Organism: Homo sapiens
Location: Cytoplasmic
General function: Involved in binding
Specific function: Catalyzes the hydrolysis of GTP bound to the 40S ribosomal initiation complex (40S.mRNA.Met-tRNA[F].eIF-2.GTP) with the subsequent joining of a 60S ribosomal subunit resulting in the release of eIF-2 and the guanine nucleotide. The subsequent joining of a 60S ribosomal subunit results in the formation of a functional 80S initiation complex (80S.mRNA.Met-tRNA[F])
Domains: W2 (PF02020), eIF-5_eIF-2B (PF01873)

Associated metabolites:
Guanosine triphosphate; Guanosine diphosphate; Guanosine monophosphate

Gene Ontology:
Function: translation factor activity, nucleic acid binding; translation initiation factor activity; rna binding; binding; nucleic acid binding
Process: cellular process; translational initiation

References:
PMID 14702039, PMID 15489334, PMID 18669648, PMID 19690332, PMID 18691976, PMID 17081983, PMID 19413330, PMID 11230166, PMID 17974005, PMID 17287340, PMID 16959974, PMID 8663286